circNDUFB2 inhibits non-small cell lung cancer progression via destabilizing IGF2BPs and activating anti-tumor immunity
circNDUFB2 inhibits non-small cell lung cancer progression via destabilizing IGF2BPs and activating anti-tumor immunity. Botai Li, et al. Nat Commun. 2021;12:295. PMC7804955, Fig. 7

circNDUFB2 derives from the Exons 2–3 of NDUFB2 gene by backsplicing in the nucleus and exports to the cytoplasm. circNDUFB2 not only facilitates ubiquitination degradation of IGF2BPs by forming a TRIM25/circNDUFB2/IGF2BPs ternary complex but also recruits immune cells into TME by activating the RIG-I–MAVS pathway, thus leading to inhibition of tumor growth.

Text mining of the figure suggests these Homo sapiens genes: IFNE, NDUFB2, IRF7, CTD, MAVS
